MNXR134704: reaction in the MetaNetX namespace

Reaction: Urdamycinone B = Urdamycinone F
Not balanced or not checked.
Compounds:
- Urdamycinone B (MNXM5985; chebi:32283), C25H24O8, charge 0, SMILES C[C@H]1O[C@@H](C2=CC=C3C(=O)C4=C5C(=O)C[C@](C)(O)CC5=CC=C4C(=O)C3=C2O)C[C@@H](O)[C@@H]1O
- Urdamycinone F (MNXM6470; chebi:32284), C25H28O11, charge 0, SMILES C[C@H]1O[C@@H](C2=CC=C3C(=O)C4=C(C(=O)C3=C2O)[C@H](O)C[C@]2(O)C[C@@](C)(O)CC(=O)[C@]42O)C[C@@H](O)[C@@H]1O

The same reaction in each source database:
- ModelSEED rxn04498: Urdamycinone B = Urdamycinone F
